Siroheme biosynthesis in Yersinia pestis

Class: Porphyrin-containing compound metabolism

Sub-pathway: precorrin-2 from uroporphyrinogen III
Step 1 of 1: Siroheme synthase, gene cysG (YPO0158), UniProt Q74Y23, EC 2.1.1.107, 1.3.1.76, 4.99.1.4
  uroporphyrinogen III + 2 S-adenosyl-L-methionine = precorrin-2 + 2 S-adenosyl-L-homocysteine + H(+) [RHEA:32459]
  precorrin-2 + NAD(+) = sirohydrochlorin + NADH + 2 H(+) [RHEA:15613]
  siroheme + 2 H(+) = sirohydrochlorin + Fe(2+) [RHEA:24360]
  Evidence for the pathway: by sequence model

Sub-pathway: sirohydrochlorin from precorrin-2
Step 1 of 1: Siroheme synthase, gene cysG (YPO0158), UniProt Q74Y23, EC 2.1.1.107, 1.3.1.76, 4.99.1.4
  uroporphyrinogen III + 2 S-adenosyl-L-methionine = precorrin-2 + 2 S-adenosyl-L-homocysteine + H(+) [RHEA:32459]
  precorrin-2 + NAD(+) = sirohydrochlorin + NADH + 2 H(+) [RHEA:15613]
  siroheme + 2 H(+) = sirohydrochlorin + Fe(2+) [RHEA:24360]
  Function: Multifunctional enzyme that catalyzes the SAM-dependent methylations of uroporphyrinogen III at position C-2 and C-7 to form precorrin-2 via precorrin-1. Then it catalyzes the NAD-dependent ring dehydrogenation of precorrin-2 to yield sirohydrochlorin. Finally, it catalyzes the ferrochelation of sirohydrochlorin to yield siroheme.
  Evidence for the pathway: by sequence model

Sub-pathway: siroheme from sirohydrochlorin
Step 1 of 1: Siroheme synthase, gene cysG (YPO0158), UniProt Q74Y23, EC 2.1.1.107, 1.3.1.76, 4.99.1.4
  uroporphyrinogen III + 2 S-adenosyl-L-methionine = precorrin-2 + 2 S-adenosyl-L-homocysteine + H(+) [RHEA:32459]
  precorrin-2 + NAD(+) = sirohydrochlorin + NADH + 2 H(+) [RHEA:15613]
  siroheme + 2 H(+) = sirohydrochlorin + Fe(2+) [RHEA:24360]
  Function: Multifunctional enzyme that catalyzes the SAM-dependent methylations of uroporphyrinogen III at position C-2 and C-7 to form precorrin-2 via precorrin-1. Then it catalyzes the NAD-dependent ring dehydrogenation of precorrin-2 to yield sirohydrochlorin. Finally, it catalyzes the ferrochelation of sirohydrochlorin to yield siroheme.
  Evidence for the pathway: by sequence model
